# DECR1
Organism: Homo sapiens

Complexes listed under this subunit:
DECR1 x4 [PDB; PDB:1w6u, PDB:1w73, PDB:1w8d]